CREB pathway and possible positions of proteins whose genes contain CREB1 binding sites
CREB Binds to Multiple Loci on Human Chromosome 22. Ghia Euskirchen, et al. Mol Cell Biol. 2004 May;24(9):3804-3814. PMC387762, FIG. 5

Model of CREB pathway and possible positions of proteins whose genes contain CREB1 binding sites. Proteins whose mRNAs are upregulated, downregulated, or not affected by forskolin are indicated in the red, green, and yellow circles, respectively. Components of signaling pathways (light blue shapes) that converge on CREB are adapted from reference . MIF, macrophage migration inhibitory factor; CELSR1, cadherin epidermal growth factor LAG seven-pass G-type receptor; ARHGAP8, rho GTPase-activating protein 8; dJ930L11.1, similar to the RabGAP domain-containing gene KIAA0397; Em:AP000347.C22.3, similar to mouse guanine nucleotide dissociation stimulator RALGDS; Cabin 1, calcineurin binding protein; PACSIN2, protein kinase C and casein kinase substrate in neurons 2; ERK2/MAPK1, mitogen-activated protein kinase 1; PPM1F, protein phosphatase 1F; ADRBK2, adrenergic beta receptor kinase 2.

Candidate Homo sapiens genes, from OCR of the figure and alias matching: MIF, RALGDS, ARHGAP8, GRB2, PACSIN2, CABIN1
